LY86: pathway-derived functional interactions
Reactome functional interaction network. Organism: Homo sapiens.

LY86 inhibits (-) [inhibition] CD14, LY96, TLR4.
LY86 is acted on by [expression control] CEBPB, IRF4, NFKB1, POLR3A, POU2F2, SPI1, STAT3, TCF12.
LY86 is functionally linked, without direction, to [same complex] CD180.